L-methionine biosynthesis via de novo pathway in Saccharophagus degradans (strain 2-40 / ATCC 43961 / DSM 17024)

Class: Amino-acid biosynthesis

Sub-pathway: L-methionine from L-homocysteine (MetE route)
Step 1 of 1: 5-methyltetrahydropteroyltriglutamate--homocysteine methyltransferase, gene metE (Sde_0638), UniProt Q21N29, EC 2.1.1.14
  5-methyltetrahydropteroyltri-L-glutamate + L-homocysteine = tetrahydropteroyltri-L-glutamate + L-methionine [RHEA:21196]
  Cofactors: Zn(2+)
  Evidence for the pathway: by sequence model

Sub-pathway: O-succinyl-L-homoserine from L-homoserine
Step 1 of 1: Homoserine O-succinyltransferase, gene metXS (Sde_3644), UniProt Q21EI0, EC 2.3.1.46
  L-homoserine + succinyl-CoA = O-succinyl-L-homoserine + CoA [RHEA:22008]
  Location: Cytoplasm
  Evidence for the pathway: by sequence model
